EC 2.7.3.3: arginine kinase (BRENDA) (part 7 of 11)
Reaction: ATP + L-arginine = ADP + Nomega-phospho-L-arginine

Source tissue (continued):
- larva; Paracentrotus lividus, Manduca sexta, Drosophila melanogaster, Drosophila simulans, Drosophila hydei, Drosophila bifasciata, Drosophila subobscura, Drosophila ambigua, Drosophila tristis, Bombyx mori, Ascaris lumbricoides, Toxocara canis, Toxocara vitulorum [Ratto 1988, Rosenthal 1977, Wallimann 1973, Liu 2009, Kang 2011, Kulathunga 2012]
- larva (among the developmental stages, the enzyme is highly expressed during the cyprid stage. Along with the aging process in cyprids, the level of enzyme decreases); Amphibalanus amphitrite [Zhang 2016]
- larva (relatively stable arginine kinase (TcAK1) activity is observed during larval-pupal metamorphosis); Tribolium castaneum [Zhang 2020]
- larva (relatively stable arginine kinase (TcAK2) activity is observed during larval-pupal metamorphosis); Tribolium castaneum [Zhang 2020]
- larva (the enzyme is expressed at all developmental stages. The mRNA level is the highest in the 2-day-old second instar larvae, and the 1-day-old prepupae exhibit the lowest mRNA level); Frankliniella occidentalis [Dong 2019]
- larva (third-stage juvenile); Steinernema carpocapsae [Platzer 1999]
- larva PyAK3 and PyAK4 are the main functional executors with high expression level during larval development and in adult tissues, while PyAK1 and PyAK2 are expressed at a low level; Mizuhopecten yessoensis [Yang 2020]
- leg (walking leg); Macrobrachium rosenbergii [Arockiaraj 2011]
- malpighian tubule; Bombyx mori [Kang 2011]
- mantle low expression of PyAK2, high ecpression of PyAK4; Mizuhopecten yessoensis [Yang 2020]
- mantle muscle; Paracentrotus lividus [Ratto 1988]
- midgut; Bombyx mori [Kang 2011]
- midgut (lowest expression level of TcAK1 in midgut and fat body); Tribolium castaneum [Zhang 2020]
- midgut (lowest expression level of TcAK2 in midgut and fat body); Tribolium castaneum [Zhang 2020]
- muscle; Homarus gammarus, Drosophila melanogaster, Molpadia arenicola, Sabella pavonina, Limulus polyphemus, Apostichopus japonicus, Isostychopus badonotus, Penaeus vannamei, Penaeus chinensis, Locusta migratoria manilensis, Locusta migratoria, Penaeus monodon, Pandalus borealis, Pleoticus muelleri, Penaeus indicus, Penaeus merguiensis, Penaeus notialis, Amphioctopus fangsiao, Scylla serrata, Ascaris lumbricoides, Toxocara canis, Toxocara vitulorum, Euphausia superba, Polybetes pythagoricus [Regnouf 1974, Wallimann 1973, Landon 1972, Virden 1965, Seals 1988, Robin 1975, Strong 1996, Guo 2003, Held 2007a, Garcia-Orozco 2007, Tang 2006, Xia 2007, Zhu 2007, Li 2006, Wu 2009, Sheng 2009, Ortea 2009, Wu 2011, Shen 2012, Shen 2011, Kulathunga 2012, Li 2012, Zhang 2013, Si 2014, Laino 2017]
- muscle (MnAK2 is expressed at the highest levels in hepatopancreas and muscle); Macrobrachium nipponense [Huang 2020]
- muscle (abdominal muscle); Penaeus vannamei [Lopez-Zavala 2013]
- muscle (highest expression); Macrobrachium rosenbergii [Arockiaraj 2011]
- muscle (highest mRNA expression in the muscle); Penaeus vannamei [Yao 2009]
- muscle (leg muscle); Locusta migratoria manilensis [Xia 2007]
- muscle (the enzyme is localized to muscular tissues in cyprids, including antennules, antennular muscles, and thoracic limbs); Amphibalanus amphitrite [Zhang 2016]
- muscle arginine kinase up-regulation under hypoxia may indicate a provision for oxygen re-supply after anaerobiosis; Penaeus japonicus [Abe 2007]
- nauplius (nauplius VI larval stage, the enzyme is round the compound eye, the thoraco-abdomen, antennules, and under the dorsal shield); Amphibalanus amphitrite [Zhang 2016]
- nerve; Penaeus vannamei [Yao 2009]
- ovary; Bombyx mori [Kang 2011]
- oviduct; Ascaris lumbricoides, Toxocara canis, Toxocara vitulorum [Kulathunga 2012]
- pleopod; Macrobrachium rosenbergii [Arockiaraj 2011]
- posterior midgut; Manduca sexta [Chamberlin 1997]
- procyclic form; Trypanosoma brucei [Pereira 2002]
- pupa (mainly in muscle and gut); Drosophila melanogaster, Drosophila simulans, Drosophila hydei, Drosophila bifasciata, Drosophila subobscura, Drosophila ambigua, Drosophila tristis [Wallimann 1973]
- pupa (relatively stable arginine kinase (TcAK1) activity is observed during larval-pupal metamorphosis); Tribolium castaneum [Zhang 2020]
- pupa (relatively stable arginine kinase (TcAK2) activity is observed during larval-pupal metamorphosis); Tribolium castaneum [Zhang 2020]
- silk gland; Bombyx mori [Kang 2011]
- skeletal muscle PyAK4 is broadly expressed in almost all tissues with the highest level in striated muscle; Mizuhopecten yessoensis [Yang 2020]
- skin (subcuticular skin, lowest mRNA expression in the skin); Penaeus vannamei [Yao 2009]
- smooth muscle high ecpression of PyAK4; Mizuhopecten yessoensis [Yang 2020]
- stomach; Penaeus vannamei, Macrobrachium rosenbergii [Yao 2009, Arockiaraj 2011]
- tail muscle; Homarus americanus, Penaeus aztecus, Pleocyemata sp., Metapenaeus ensis [Blethen 1967, France 1997, Gattis 2004, Wang 2009]
- testis; Bombyx mori [Kang 2011]
- thorax (highest expression level of TcAK1 gene in head followed by thorax); Tribolium castaneum [Zhang 2020]
- thorax (highest expression level of TcAK2 gene in head followed by thorax); Tribolium castaneum [Zhang 2020]
- thorax (the enzyme is more abundant in the thorax, where it represents up to 2% of the total soluble protein, compared to head or abdomen); Lucilia cuprina [Ilg 2012]
- tube foot; Paracentrotus lividus [Ratto 1988]
- uterus; Ascaris lumbricoides, Toxocara canis, Toxocara vitulorum [Kulathunga 2012]
- whole body (mainly in muscle and gut); Drosophila melanogaster, Drosophila simulans, Drosophila hydei, Drosophila bifasciata, Drosophila subobscura, Drosophila ambigua, Drosophila tristis [Wallimann 1973]
- zygote PyAK3 gradually increases from blastula and maintains a high expression level from D-shaped larvae to eyespots stages. Expression level of PyAK4 is initially high in zygote and multicell stages, declined slightly in blastula and gastrula, then maintains a high level from trochophore to juvenile, and a notably high expression level is observed in the D-shaped larvae stage; Mizuhopecten yessoensis [Yang 2020]

Post-translational modification:
- glycoprotein; Procambarus clarkii [Chen 2013]
- lipoprotein (isozyme AK1 has a distinct myristoylation signal sequence at the N-terminus); Tetrahymena pyriformis [Michibata 2014]

Variants:
- double mutant Val268insertion/Phe270deletion: enzyme with significaltly decreased specific activity compared with both the native and the recombinant wild-type enzyme, no detectable change in guanidine substrate specificity; Limulus polyphemus [Strong 1996]
- effects of the enzyme mutations on the enzyme's thermal inactivation andaggregation, the mutant enzymes show reduced thermal stability compared to the wild-type enzyme, overview; Locusta migratoria manilensis [Wu 2014]
- generation of a stable isozyme AK1 knockout DELTAak1 line; Trypanosoma brucei [Ooi 2015]
- generation of tetracycline-inducible PCF TbAK-RNAi cell line which allows the simultaneous silencing of all three TbAK isoforms. The TbAK-depleted cell line becomes about 400fold more sensitive to hydrogen peroxide; Trypanosoma brucei brucei [Voncken 2013]
- the kcat value of the mutant with six Lys residues in the linker region between domains D1 and D2 is reduced to 27.6% that of the two-domain wild-type enzyme; Anthopleura japonica [Tada 2010]
- A105S (the mutant shows decreased Km values and turnover number for L-Arg (about 120% affinity) and ATP as well as slightly decreased catalytic efficiency (to about 90%) compared to the wild type enzyme); Ascaris suum [Nagataki 2012]
- A105S/S106G (the mutant shows increased Km values and turnover number for L-Arg (about 70% affinity) and ATP as well as decreased catalytic efficiency (to about 70%) compared to the wild type enzyme); Ascaris suum [Nagataki 2012]
- C271A (1300fold decrease in turnover number, in presence of 1 mM Cl-. 3.6fold increase in Km-value for N-phospho-L-arginine, 7.5fold increase in Km-value for ATP, in presence of 1 mM Cl-); Pleocyemata sp. [Gattis 2004]
- C271D (86.7fold decrease in turnover number, in presence of 1 mM Cl-. 9.8fold increase in Km-value for N-phospho-L-arginine, 2.5fold increase in Km-value for ATP, in presence of 1 mM Cl-); Pleocyemata sp. [Gattis 2004]
- C271N (4727fold decrease in turnover number, in presence of 1 mM Cl-. 2.7fold increase in Km-value for N-phospho-L-arginine, 4.3fold increase in Km-value for ATP, in presence of 1 mM Cl-); Pleocyemata sp. [Gattis 2004]
- C271S (1486fold decrease in turnover number in presence of 1 mM Cl-. 16.8fold increase in Km-value for N-phospho-L-arginine, 5fold increase in Km-value for ATP in presence of 1 mM Cl-); Pleocyemata sp. [Gattis 2004]
- D197G (mutant of domain 2, affinity for Arg in mutant enzyme is reduced considerably, accompanied by a decrease in Vmax); Corbicula japonica [Suzuki 2003]
- D57A (the mutation causes pronounced loss of activity and substrate synergism, and distinct conformational changes); Apostichopus japonicus [Wu 2011]
- D57E (most of the kinetic parameters are similar to those of wild type enzyme. A small decrease in Kd/Km and kcat/Km (L-Arg) values indicate a slight loss of substrate synergism and catalytic efficiency); Apostichopus japonicus [Wu 2011]
- D62_F63delinsDGF (2.9fold increase in KM-value for L-arginine compared to wild-type value, turnover number is 0.01% of the wild-type value); Apostichopus japonicus [Uda 2004]
- D62E (3.3% of Vmax of recombinant wild-type enzyme, Km-value for L-Arg is 99% of that of the wild-type enzyme); Nautilus pompilius [Suzuki 2000]
- D62E (introduction of Glu at position 62 in isolated domain 2. The catalytic efficiency of D2/D62E is similar to that of the two-domain wild-type enzyme. This replacement does not alter synergistic substrate binding relative to wild-type domain 2); Anthopleura japonica [Tada 2008]
- D62E (the mutant retains almost 90% of the wild type activity); Metapenaeus ensis [Liu 2011]
- D62G (0.6% of Vmax of recombinant wild-type enzyme); Nautilus pompilius [Suzuki 2000]
- D62G (2.3fold increase in KM-value for L-arginine compared to wild-type value, turnover number is 3.5% of the wild-type value); Apostichopus japonicus [Uda 2004]
- D62G (introduction of Gly at position 62 in isolated domain 2. The catalytic efficiency of the D2/D62G mutant is decreased to 13% that of wild-type domain 2); Anthopleura japonica [Tada 2008]
- D62G (the mutant has a pronounced loss in activity); Metapenaeus ensis [Liu 2011]
- deletion mutants of arginine kinase are constructed. The first 4, 6, 8 and 10 amino acids of the N-terminal are deleted. The deletion mutants assume less compact conformations compared to the wild-type, whereas no significant changes of the secondary or the quaternary structures are observed, implying that the deletions cause a perturbation in the tertiary structure or the hydrodynamic properties of the enzyme. The enzymatic and denaturing measurements show that removal of the N-terminal residues decrease the activity and stability of the enzyme markedly. The instability increases in accord with the increased number of amino acid residues removed from the N-terminal of the enzyme; Apostichopus japonicus [Liu 2008]
- delN56_V58 (inactive mutant enzyme); Apostichopus japonicus [Uda 2004]
- E225A (turnover number is 0.03% of the wild-type value); Limulus polyphemus [Pruett 2003]
- E225D (KM-value for ADP is 2.2fold higher than the wild-type value, KM-value for N-phospho-L-arginine is 1.14fold higher than wild-type value, turnover number is 0.24% of the wild-type value); Limulus polyphemus [Pruett 2003]
- E225Q (KM-value for ADP is 1.3fold higher than the wild-type value, KM-value for N-phospho-L-arginine is 1.4fold higher than wild-type value, turnover number is 0.3% of the wild-type value); Limulus polyphemus [Pruett 2003]
- E225Q/E314Q (KM-value for ADP is 1.3fold higher than the wild-type value, KM-value for N-phospho-L-arginine is 2.3fold higher than wild-type value, turnover number is 0.2% of the wild-type value); Limulus polyphemus [Pruett 2003]
- E314D (KM-value for ADP is 1.3fold higher than the wild-type value, KM-value for N-phospho-L-arginine is 1.56fold higher than wild-type value, turnover number is 1.7% of the wild-type value); Limulus polyphemus [Pruett 2003]
- E314D (significantly decreased activity); Apostichopus japonicus [Zhang 2006b]
- E314Q (KM-value for ADP is 1.2fold higher than the wild-type value, KM-value for N-phospho-L-arginine is 1.1fold higher than wild-type value, turnover number is 0.3% of the wild-type value); Limulus polyphemus [Pruett 2003]
- E314Q (significantly decreased activity); Apostichopus japonicus [Zhang 2006b]
- E314V (significantly decreased activity); Apostichopus japonicus [Zhang 2006b]
- E314V (turnover number is 0.000019% of the wild-type value); Apostichopus japonicus [Uda 2004]
- F315A (modest AK activity); Apostichopus japonicus [Zhang 2006b]
- F315H (modest AK activity); Apostichopus japonicus [Zhang 2006b]
- F315Y (modest AK activity); Apostichopus japonicus [Zhang 2006b]
- F63G (20.48fold increase in KM-value for L-arginine compared to wild-type value, turnover number is 12.9% of the wild-type value); Apostichopus japonicus [Uda 2004]
- G54A (the mutant shows considerably increased catalytic efficiency for L-arginine and D-arginine compared to the wild type enzyme); Sabellastarte spectabilis [Uda 2010]
- G54I (the mutant displays undetectable enzymatic activity); Sabellastarte spectabilis [Uda 2010]
- G54L (the mutant displays undetectable enzymatic activity); Sabellastarte spectabilis [Uda 2010]
- G54S (the mutant shows increased catalytic efficiency for L-arginine and D-arginine compared to the wild type enzyme); Sabellastarte spectabilis [Uda 2010]
- G54V (the mutant displays undetectable enzymatic activity); Sabellastarte spectabilis [Uda 2010]
- H284A (the catalytic activity is reduced significantly compared to that in wild type enzyme. The crystal structure of H284A displays several structural changes, including the alteration of D324, a hydrogen-bonding network around H284, and the disruption of pi-stacking between the imidazole group of the H284 residue and the adenine ring of ATP); Daphnia magna [Rao 2020]
- H60G (mutant of domain 2, affinity for Arg in mutant enzyme is reduced considerably, accompanied by a decrease in Vmax); Corbicula japonica [Suzuki 2003]
- H60R (mutant of domain 2, affinity for Arg in mutant enzyme is reduced considerably, accompanied by a decrease in Vmax); Corbicula japonica [Suzuki 2003]
- H64G (1.53fold increase in KM-value for L-arginine compared to wild-type value, turnover number is 70.4% of the wild-type value); Apostichopus japonicus [Uda 2004]
- I121D (the mutation leads to pronounced loss of activity and structural stability. The mutation also leads to serious aggregation during heat-and guanidine hydrochloride-induced denaturation and refolding from the guanidine hydrochloride-denatured state); Locusta migratoria manilensis [Wu 2012]
- I121G (the mutation leads to pronounced loss of activity and structural stability. The mutation also leads to serious aggregation during heat-and guanidine hydrochloride-induced denaturation and refolding from the guanidine hydrochloride-denatured state); Locusta migratoria manilensis [Wu 2012]
- I121K (the mutation leads to pronounced loss of activity and structural stability. The mutation also leads to serious aggregation during heat-and guanidine hydrochloride-induced denaturation and refolding from the guanidine hydrochloride-denatured state); Locusta migratoria manilensis [Wu 2012]
- I121L (the almost has no effect on AK activity and structural stability); Locusta migratoria manilensis [Wu 2012]
- K193G (turnover number is 68% of the wild-type value, KM-value for L-arginine is 4.1fold higher than wild-type value, Km-value for ATP is 2.2fold higher than wild-type value); Crassostrea sp. [Fujimoto 2005]
- K194R (turnover number is 85% of the wild-type value, KM-value for L-arginine is 4.5fold higher than wild-type value, Km-value for ATP is 1.3fold higher than wild-type value); Crassostrea sp. [Fujimoto 2005]
- L113D (the mutant shows strongly decreased activity compared to the wild type enzyme); Locusta migratoria manilensis [Li 2013]
- L113G (the mutant shows decreased activity compared to the wild type enzyme); Locusta migratoria manilensis [Li 2013]
- L113I (the mutant shows about wild type Km and kcat values); Locusta migratoria manilensis [Li 2013]
- L113K (the mutant shows strongly decreased activity (10.3% catalytic efficiency) compared to the wild type enzyme); Locusta migratoria manilensis [Li 2013]
- L64A (the mutant displays undetectable enzymatic activity); Sabellastarte spectabilis [Uda 2010]
- L64G (the mutant displays undetectable enzymatic activity); Sabellastarte spectabilis [Uda 2010]
- L64I (in the mutant, the affinity for L-arginine is greatly increased (9.5fold that of the wild type), whereas its affinity for D-arginine is increased 2.9fold); Sabellastarte spectabilis [Uda 2010]
- L64V (the mutant shows a 1.7fold decrease in affinity for L-arginine, but unchanged affinity for D-arginine); Sabellastarte spectabilis [Uda 2010]
- L65G (turnover number is 0.0011% of the wild-type value); Apostichopus japonicus [Uda 2004]
- N320A (the mutant shows considerably reduced enzymatic activity (17.1% for L-arginine and 5.19% for D-arginine compared to the wild type enzyme)); Sabellastarte spectabilis [Uda 2010]
- N320D (the mutant shows considerably reduced enzymatic activity (32.4% for L-arginine and 48.4% for D-arginine compared to the wild type enzyme)); Sabellastarte spectabilis [Uda 2010]
- N320E (the mutant shows considerably reduced enzymatic activity (52.3% for L-arginine and 10.1% for D-arginine compared to the wild type enzyme)); Sabellastarte spectabilis [Uda 2010]
- N320H (the mutant shows considerably reduced enzymatic activity (29.5% for L-arginine and 10.2% for D-arginine compared to the wild type enzyme)); Sabellastarte spectabilis [Uda 2010]
- N320K (the mutant shows considerably reduced enzymatic activity (0.612% for L-arginine and 0.489% for D-arginine compared to the wild type enzyme)); Sabellastarte spectabilis [Uda 2010]
- N320Q (the mutant shows considerably reduced enzymatic activity (8.97% for L-arginine and 2,6% for D-arginine compared to the wild type enzyme)); Sabellastarte spectabilis [Uda 2010]
- N320R (the mutant shows considerably reduced enzymatic activity (4.11% for L-arginine and 1.46% for D-arginine compared to the wild type enzyme)); Sabellastarte spectabilis [Uda 2010]
- N62D (turnover number is 88% of the wild-type value, KM-value for L-arginine is 1.1fold lower than wild-type value, Km-value for ATP is 1.2fold higher than wild-type value); Crassostrea sp. [Fujimoto 2005]
- N62D/K193R (turnover number is 89% of the wild-type value, KM-value for L-arginine is 2.3fold higher than wild-type value, Km-value for ATP is 1.6fold higher than wild-type value); Crassostrea sp. [Fujimoto 2005]
- N62G (turnover number is 53% of the wild-type value, KM-value for L-arginine is identical to wild-type value, Km-value for ATP is 1.2fold lower than wild-type value); Crassostrea sp. [Fujimoto 2005]
- N62G/K193G (turnover number is 51% of the wild-type value, KM-value for L-arginine is 4.1fold higher than wild-type value, Km-value for ATP is 3.9fold higher than wild-type value); Crassostrea sp. [Fujimoto 2005]
- P272D (activity of the mutant P272D is about 40% of that of wild-type enzyme. The binding affinity of arginine and ATP in the P272D is much smaller than that of wild-type enzyme, as indicated by an about 2- to 3fold increase of the Km values for ATP and arginine. The mutation impairs the tertiary structures of the enzyme. Decrease in thermal stability); Locusta migratoria manilensis [Wu 2008b]
- P272G (decrease in thermal stability); Locusta migratoria manilensis [Wu 2008b]
- P272G (the synergism is almost completely lost. Fluorescence spectrum shows a red shift); Locusta migratoria manilensis [Wu 2008a]
- P272R (decrease in thermal stability); Locusta migratoria manilensis [Wu 2008b]
- P272R (the synergism is almost completely lost. Fluorescence spectrum shows a red shift); Locusta migratoria manilensis [Wu 2008a]
- Q53A (the mutation causes pronounced loss of activity and substrate synergism, and distinct conformational changes); Apostichopus japonicus [Wu 2011]
- Q53A/D57A (the changes in kinetic parameters as well as the loss of substrate synergism of the double mutant are more severe than that of Q53A and D57A single mutant enzymes. In addition, the double mutant has the lowest affinity for ATP); Apostichopus japonicus [Wu 2011]
- Q53E (most of the kinetic parameters are similar to those of wild type enzyme. A small decrease in Kd/Km and kcat/Km (L-Arg) values indicate a slight loss of substrate synergism and catalytic efficiency); Apostichopus japonicus [Wu 2011]
- Q80A (the SES complex dissociation constant (Ki SES: 0.64 mM) is two times larger than that of the wild-type as well as the ES complex dissociation constant (Ki ES: 0.29 mM). The regression curve for this mutant resembles that of the wild-type, suggesting that substrate inhibition is still present in this mutant); Paramecium tetraurelia [Yano 2018]
- R193G (1.5% of Vmax of recombinant wild-type enzyme); Nautilus pompilius [Suzuki 2000]
- R193G (3.5fold increase in KM-value for L-arginine compared to wild-type value, turnover number is 1.7% of the wild-type value); Apostichopus japonicus [Uda 2004]
- R193G (the mutant has a pronounced loss in activity); Metapenaeus ensis [Liu 2011]
- R193K (the mutant retains almost 90% of the wild type activity); Metapenaeus ensis [Liu 2011]
- R312G/E314V/H315D/E317A/E319V (KM-value for ADP is 1.5fold lower than the wild-type value, KM-value for N-phospho-L-arginine is 1.5fold higher than wild-type value, turnover number is 83% of the wild-type value); Limulus polyphemus [Pruett 2003]
- R330K (the mutant enzyme is more susceptible to oxidation than the wild type enzyme and shows 20% of wild type activity); Limulus polyphemus [Wang 2013a]

References:
[Ratto 1988] Ratto, A.; Christen, R. Purification and characterization of arginine kinase from sea-urchin eggs (1988), Eur. J. Biochem., 173, 667-674.
[Rosenthal 1977] Rosenthal, G.A.; Dahlman, D.L.; Robinson, G.W. L-Arginine kinase from tobacco hornworm, Manduca sexta (L.). Purification, properties, and interaction with L-canavanine (1977), J. Biol. Chem., 252, 3679-3683.
[Regnouf 1974] Regnouf, F.; Kassab, R.; Fattoum, A. Primary structure of lobster-muscle arginine kinase. Isolation and characterization of the fragments produced by cyanogen-bromide cleavage (1974), Eur. J. Biochem., 44, 67-79.
[Wallimann 1973] Wallimann, T.; Eppenberger, H.M. Properties of arginine kinase from Drosophila melanogaster (1973), Eur. J. Biochem., 38, 180-184.
[Landon 1972] Landon, M.F.; Oriol, C. Hydrodynamic properties of lobster arginine kinase (1972), Biochim. Biophys. Acta, 278, 227-232.
[Virden 1965] Virden, R.; Watts, D.C.; Baldwin, E. Adenosine 5‘-triphosphate-arginine phosphotransferase from Lobster muscle: purification and properties (1965), Biochem. J., 94, 536-544.
[Seals 1988] Seals, J.D.; Grossman, S.H. Purification and characterization of arginine kinase from the sea cucumber caudina arenicola (1988), Comp. Biochem. Physiol. B, 89, 701-707.
[Blethen 1967] Blethen, S.L.; Kaplan, N.O. Purification of arginine kinase from lobster and a study of some factors affecting its reactivation (1967), Biochemistry, 6, 1413-1420.
[Robin 1975] Robin, Y.; Guillou, A.; Thoai, N.V. Unspecific arginine kinase of molecular weight 150 000. Amino acid composition, subunit structure and number of substrate binding sites (1975), Eur. J. Biochem., 52, 531-537.
[Suzuki 2003] Suzuki, T.; Tomoyuki, T.; Uda, K. Kinetic properties and structural characteristics of an unusual two-domain arginine kinase of the clam Corbicula japonica (2003), FEBS Lett., 533, 95-98.
[Pereira 2002] Pereira, C.A.; Alonso, G.D.; Torres, H.N.; Flawia, M.M. Arginine kinase: a common feature for management of energy reserves in African and American flagellated trypanosomatids (2002), J. Eukaryot. Microbiol., 49, 82-85.
[France 1997] France, R.M.; Sellers, D.S.; Grossman, S.H. Purification, characterization, and hydrodynamic properties of arginine kinase from gulf shrimp (Penaeus aztecus) (1997), Arch. Biochem. Biophys., 345, 73-78.
[Platzer 1999] Platzer, E.G.; Wang, W.; Thompson, S.N.; Borchardt, D.B. Arginine kinase and phosphoarginine, a functional phosphagen, in the rhabditoid nematode Steinernema carpocapsae (1999), J. Parasitol., 85, 603-607.
[Strong 1996] Strong, S.J.; Ellington, W.R. Expression of horseshoe crab arginine kinase in Escherichia coli and site-directed mutations of the reactive cysteine peptide (1996), Comp. Biochem. Physiol. B, 113, 809-816.
[Guo 2003] Guo, S.Y.; Guo, Z.; Guo, Q.; Chen, B.Y.; Wang, X.C. Expression, purification, and characterization of arginine kinase from the sea cucumber Stichopus japonicus (2003), Protein Expr. Purif., 29, 230-234.
[Chamberlin 1997] Chamberlin, M.E. Mitochondrial arginine kinase in the midgut of the tobacco hornworm (Manduca sexta) (1997), J. Exp. Biol., 200, 2789-2796.
[Suzuki 2000] Suzuki, T.; Fukuta, H.; Nagato, H.; Umekawa, M. Arginine kinase from Nautilus pompilius, a living fossil. Site-directed mutagenesis studies on the role of amino acid residues in the Guanidino specificity region (2000), J. Biol. Chem., 275, 23884-23890.
[Gattis 2004] Gattis, J.L.; Ruben, E.; Fenley, M.O.; Ellington, W.R.; Chapman, M.S. The active site cysteine of arginine kinase: structural and functional analysis of partially active mutants (2004), Biochemistry, 43, 8680-8689.
[Fujimoto 2005] Fujimoto, N.; Tanaka, K.; Suzuki, T. Amino acid residues 62 and 193 play the key role in regulating the synergism of substrate binding in oyster arginine kinase (2005), FEBS Lett., 579, 1688-1692.
[Pruett 2003] Pruett, P.S.; Azzi, A.; Clark, S.A.; Yousef, M.S.; Gattis, J.L.; Somasundaram, T.; Ellington, W.R.; Chapman, M.S. The putative catalytic bases have, at most, an accessory role in the mechanism of arginine kinase (2003), J. Biol. Chem., 278, 26952-26957.
[Uda 2004] Uda, K.; Suzuki, T. Role of amino acid residues on the GS region of Stichopus arginine kinase and Danio creatine kinase (2004), Protein J., 23, 53-64.
[Held 2007a] Held, B.C.; Wright-Weber, B.; Grossman, S.H. Kinetic analysis of two purified forms of arginine kinase: absence of cooperativity in substrate binding of dimeric phosphagen kinase (2007), Comp. Biochem. Physiol. B Biochem. Mol. Biol., 148, 6-13.
[Garcia-Orozco 2007] Garcia-Orozco, K.D.; Aispuro-Hernandez, E.; Yepiz-Plascencia, G.; Calderon-de-la-Barca, A.M.; Sotelo-Mundo, R.R. Molecular characterization of arginine kinase, an allergen from the shrimp Litopenaeus vannamei (2007), Int. Arch. Allergy Immunol., 144, 23-28.
[Zhang 2006b] Zhang, J.W.; Zhao, T.J.; Wang, S.L.; Guo, Q.; Liu, T.T.; Zhao, F.; Wang, X.C. The roles of C-terminal loop residues of dimeric arginine kinase from sea cucumber Stichopus japonicus in catalysis, specificity and structure (2006), Int. J. Biol. Macromol., 38, 203-210.
[Tang 2006] Tang, H.M.; Yang, Y.Y.; Zhang, S.F. Effects of aspartic acid and potassium chloride on arginine kinase from shrimp (2006), Int. J. Biol. Macromol., 40, 15-21.
[Xia 2007] Xia, Y.; Park, Y.D.; Mu, H.; Zhou, H.M.; Wang, X.Y.; Meng, F.G. The protective effects of osmolytes on arginine kinase unfolding and aggregation (2007), Int. J. Biol. Macromol., 40, 437-443.
[Zhu 2007] Zhu, W.J.; Li, M.; Wang, X.Y. Chemical modification studies on arginine kinase: Essential cysteine and arginine residues at the active site (2007), Int. J. Biol. Macromol., 41, 564-571.
[Li 2006] Li, M.; Wang, X.Y.; Bai, J.G. Purification and characterization of arginine kinase from locust (2006), Protein Pept. Lett., 13, 405-410.
[Abe 2007] Abe, H.; Hirai, S.; Okada, S. Metabolic responses and arginine kinase expression under hypoxic stress of the kuruma prawn Marsupenaeus japonicus (2007), Comp. Biochem. Physiol. A, 146A, 40-46.
[Wu 2008a] Wu, Q.Y.; Li, F.; Wang, X.Y. Evidence that amino-acid residues are responsible for substrate synergism of locust arginine kinase (2008), Insect Biochem. Mol. Biol., 38, 59-65.
[Tada 2008] Tada, H.; Nishimura, Y.; Suzuki, T. Cooperativity in the two-domain arginine kinase from the sea anemone Anthopleura japonicus (2008), Int. J. Biol. Macromol., 42, 46-51.
[Liu 2008] Liu, T.T.; Wang, X.C. Effects of N-terminal deletion mutation on arginine kinase from the sea cucumber Stichopus japonicus (2008), Int. J. Biol. Macromol., 42, 68-74.
[Wu 2008b] Wu, Q.Y.; Li, F.; Wang, X.Y. Evidence that the amino acid residue P272 of arginine kinase is involved in its activity, structure and stability (2008), Int. J. Biol. Macromol., 43, 367-372.
[Wang 2009] Wang, J.S.; Zheng, Z.L.; Lei, J.; Pan, J.C.; Zou, G.L. Cloning, expression, characterization and phylogenetic analysis of arginine kinase from greasyback shrimp (Metapenaeus ensis) (2009), Comp. Biochem. Physiol. B, 153, 268-274.
[Yao 2009] Yao, C.L.; Ji, P.F.; Kong, P.; Wang, Z.Y.; Xiang, J.H. Arginine kinase from Litopenaeus vannamei: cloning, expression and catalytic properties (2009), Fish Shellfish Immunol., 26, 553-558.
[Liu 2009] Liu, Z.; Xia, L.; Wu, Y.; Xia, Q.; Chen, J.; Roux, K.H. Identification and characterization of an arginine kinase as a major allergen from silkworm (Bombyx mori) larvae (2009), Int. Arch. Allergy Immunol., 150, 8-14.
[Wu 2009] Wu, X.Q.; Zhu, W.J.; Lue, Z.R.; Xia, Y.; Yang, J.M.; Zou, F.; Wang, X.Y. The effect of rutin on arginine kinase: inhibition kinetics and thermodynamics merging with docking simulation (2009), Int. J. Biol. Macromol., 44, 149-155.
[Sheng 2009] Sheng, Q.; Lu, Z.R.; Mu, H.; Zou, H.C.; Zou, F.; Yao, S.J. The effect of Ag+ on arginine kinase: inhibition kinetics (2009), J. Biomol. Struct. Dyn., 27, 59-64.
[Ortea 2009] Ortea, I.; Canas, B.; Gallardo, J.M. Mass spectrometry characterization of species-specific peptides from arginine kinase for the identification of commercially relevant shrimp species (2009), J. Proteome Res., 8, 5356-5362.
[Wu 2011] Wu, Q.Y.; Li, F.; Wang, X.Y.; Chen, Z.J. Impact of inter-subunit interactions on the dimeric arginine kinase activity and structural stability (2011), Arch. Biochem. Biophys., 512, 61-68.
[Kang 2011] Kang, L.; Shi, H.; Liu, X.; Zhang, C.; Yao, Q.; Wang, Y.; Chang, C.; Shi, J.; Cao, J.; Kong, J.; Chen, K. Arginine kinase is highly expressed in a resistant strain of silkworm (Bombyx mori, Lepidoptera): Implication of its role in resistance to Bombyx mori nucleopolyhedrovirus (2011), Comp. Biochem. Physiol. B, 158, 230-234.
[Arockiaraj 2011] Arockiaraj, J.; Vanaraja, P.; Easwvaran, S.; Singh, A.; Alinejaid, T.; Othman, R.Y.; Bhassu, S. Gene profiling and characterization of arginine kinase-1 (MrAK-1) from freshwater giant prawn (Macrobrachium rosenbergii) (2011), Fish Shellfish Immunol., 31, 81-89.
[Tada 2010] Tada, H.; Suzuki, T. Cooperativity in the two-domain arginine kinase from the sea anemone Anthopleura japonicus. II. Evidence from site-directed mutagenesis studies (2010), Int. J. Biol. Macromol., 47, 250-254.
[Liu 2011] Liu, N.; Wang, J.S.; Wang, W.D.; Pan, J.C. The interaction between residues 62 and 193 play a key role in activity and structural stability of arginine kinase (2011), Int. J. Biol. Macromol., 49, 402-408.
[Wu 2012] Wu, Q.Y.; Li, F.; Wang, X.Y.; Xu, K.L. Evidence that the amino acid residue Ile121 is involved in arginine kinase activity and structural stability (2012), Int. J. Biol. Macromol., 51, 369-377.
[Li 2013] Li, F.; Wu, Q.Y.; Wang, X.Y. The amino acid residue L113 is involved in arginine kinase activity and structural stability (2013), Int. J. Biol. Macromol., 52, 198-205.
[Wang 2013a] Wang, W.D.; Wang, J.S.; Shi, Y.L.; Zhang, X.C.; Pan, J.C.; Zou, G.L. Mutation of residue arginine 330 of arginine kinase results in the generation of the oxidized form more susceptible (2013), Int. J. Biol. Macromol., 54, 238-243.
[Shen 2012] Shen, H.W.; Cao, M.J.; Cai, Q.F.; Ruan, M.M.; Mao, H.Y.; Su, W.J.; Liu, G.M. Purification, cloning, and immunological characterization of arginine kinase, a novel allergen of Octopus fangsiao (2012), J. Agric. Food Chem., 60, 2190-2199.
[Nagataki 2012] Nagataki, M.; Uda, K.; Jarilla, B.R.; Tokuhiro, S.; Wickramasinghe, S.; Suzuki, T.; Blair, D.; Agatsuma, T. Molecular and catalytic properties of an arginine kinase from the nematode Ascaris suum (2012), J. Helminthol., 86, 276-286.
[Uda 2010] Uda, K.; Matumoto, A.; Suzuki, T. Identification of the key amino acid residues in Sabellastarte arginine kinase for distinguishing chiral guanidino substrates (d- and l-arginine) (2010), J. Mol. Catal. B, 64, 75-80.
[Shen 2011] Shen, Y.; Cao, M.J.; Cai, Q.F.; Su, W.J.; Yu, H.L.; Ruan, W.W.; Liu, G.M. Purification, cloning, expression and immunological analysis of Scylla serrata arginine kinase, the crab allergen (2011), J. Sci. Food Agric., 91, 1326-1335.
[Kulathunga 2012] Kulathunga, D.G.; Wickramasinghe, S.; Rajapakse, R.P.; Yatawara, L.; Jayaweera, W.R.; Agatsuma, T. Immunolocalization of arginine kinase (AK) in Toxocara canis, Toxocara vitulorum, and Ascaris lumbricoides (2012), Parasitol. Res., 111, 663-671.
[Ilg 2012] Ilg, T.; Werr, M. Arginine kinase of the sheep blowfly Lucilia cuprina: Gene identification and characterization of the native and recombinant enzyme (2012), Pestic. Biochem. Physiol., 102, 115-123.
[Li 2012] Li, H.L.; Zhou, S.M.; Park, D.; Jeong, H.O.; Chung, H.Y.; Yang, J.M.; Meng, F.G.; Hu, W.J. Deceleration of arginine kinase refolding by induced helical structures (2012), Protein J., 31, 267-274.
[Michibata 2014] Michibata, J.; Okazaki, N.; Motomura, S.; Uda, K.; Fujiwara, S.; Suzuki, T. Two arginine kinases of Tetrahymena pyriformis: characterization and localization (2014), Comp. Biochem. Physiol. B, 171, 34-41.
[Zhang 2013] Zhang, X.C.; Wang, W.D.; Wang, J.S.; Pan, J.C. PPIase independent chaperone-like function of recombinant human cyclophilin A during arginine kinase refolding (2013), FEBS Lett., 587, 666-672.
[Chen 2013] Chen, H.L.; Mao, H.Y.; Cao, M.J.; Cai, Q.F.; Su, W.J.; Zhang, Y.X.; Liu, G.M. Purification, physicochemical and immunological characterization of arginine kinase, an allergen of crayfish (Procambarus clarkii) (2013), Food Chem. Toxicol., 62, 475-484.
[Wu 2014] Wu, Q.Y.; Guo, H.Y.; Geng, H.L.; Ru, B.M.; Cao, J.; Chen, C.; Zeng, L.Y.; Wang, X.Y.; Li, F.; Xu, K.L. T273 plays an important role in the activity and structural stability of arginine kinase (2014), Int. J. Biol. Macromol., 63, 21-28.
[Si 2014] Si, Y.X.; Song, J.J.; Fang, N.Y.; Wang, W.; Wang, Z.J.; Yang, J.M.; Qian, G.Y.; Yin, S.J.; Park, Y.D. Purification, characterization, and unfolding studies of arginine kinase from Antarctic krill (2014), Int. J. Biol. Macromol., 67, 426-432.
[Lopez-Zavala 2013] Lopez-Zavala, A.A.; Garcia-Orozco, K.D.; Carrasco-Miranda, J.S.; Sugich-Miranda, R.; Velazquez-Contreras, E.F.; Criscitiello, M.F.; Brieba, L.G.; Rudino-Pinera, E.; Sotelo-Mundo, R.R. Crystal structure of shrimp arginine kinase in binary complex with arginine-a molecular view of the phosphagen precursor binding to the enzyme (2013), J. Bioenerg. Biomembr., 45, 511-518.
[Zhang 2016] Zhang, G.; Yan, G.; Yang, X.; Wong, Y.; Sun, J.; Zhang, Y.; He, L.; Xu, Y.; Qian, P. Characterization of arginine kinase in the barnacle Amphibalanus amphitrite and its role in the larval settlement (2016), J. Exp. Zool. B, 326, 237-249.
[Ooi 2015] Ooi, C.P.; Rotureau, B.; Gribaldo, S.; Georgikou, C.; Julkowska, D.; Blisnick, T.; Perrot, S.; Subota, I.; Bastin, P. The flagellar arginine kinase in Trypanosoma brucei is important for infection in tsetse flies (2015), PLoS ONE, 10, e0133676.
[Voncken 2013] Voncken, F.; Gao, F.; Wadforth, C.; Harley, M.; Colasante, C. The phosphoarginine energy-buffering system of Trypanosoma brucei involves multiple arginine kinase isoforms with different subcellular locations (2013), PLoS ONE, 8, e65908.
[Yang 2020] Yang, Z.; Huang, X.; Liao, H.; Zhang, Z.; Sun, F.; Kou, S.; Bao, Z. Structure and functional analysis reveal an important regulated role of arginine kinase in Patinopecten yessoensis under low pH stress (2020), Aquat. Toxicol., 222, 105452 .
[Zhang 2020] Zhang, N.; Jiang, H.; Meng, X.; Qian, K.; Liu, Y.; Song, Q.; Stanley, D.; Wu, J.; Park, Y.; Wang, J. Broad-complex transcription factor mediates opposing hormonal regulation of two phylogenetically distant arginine kinase genes in Tribolium castaneum (2020), Commun. Biol., 3, 631 .
[Dong 2019] Dong, F.; Zhang, N.; Xie, Z.; Meng, X.; Qian, K.; Ji, C.; Lu, M.; Du, Y.; Wang, J. Characterization and in vitro expression of arginine kinase gene in the invasive western flower thrips, Frankliniella occidentalis (2019), Comp. Biochem. Physiol. B, 229, 51-57 .
[Huang 2020] Huang, Y.; Wu, D.; Li, Y.; Chen, Q.; Zhao, Y. Characterization and expression of arginine kinase 2 from Macrobrachium nipponense in response to salinity stress (2020), Dev. Comp. Immunol., 113, 103804 .
[Rao 2020] Rao, Z.; Kim, S.Y.; Li, X.; Kim, D.S.; Kim, Y.J.; Park, J.H. Insight into structural aspects of histidine 284 of Daphnia magna arginine kinase (2020), Mol. Cells, 43, 784-792 .
[Laino 2017] Laino, A.; Lopez-Zavala, A.A.; Garcia-Orozco, K.D.; Carrasco-Miranda, J.S.; Santana, M.; Stojanoff, V.; Sotelo-Mundo, R.R.; Garcia, C.F. Biochemical and structural characterization of a novel arginine kinase from the spider Polybetes pythagoricus (2017), PeerJ, 5, e3787 .
[Yano 2018] Yano, D.; Suzuki, T. Kinetic analyses of the substrate inhibition of Paramecium arginine kinase (2018), Protein J., 37, 581-588 .